A compound

[Properties]
Formula: C6H10O6
Exact mass: 178.0477
Mol weight: 178.14

[Reactions]
D-Galactose + NADP+ <=> this compound + NADPH + H+ (R01096, EC 1.1.1.120, 1.1.1.359)
D-Galactose + NAD+ <=> this compound + NADH + H+ (R08544, EC 1.1.1.121, 1.1.1.359)
this compound + H2O <=> D-Galactonate (R10604)

[Pathways]
Galactose metabolism (map00052)

Name of this compound: D-Galactono-1,5-lactone
KEGG compound C02669

[Cross-references]
CAS: 15892-28-1
PubChem: 5640
ChEBI: 15945
PDB-CCD: 149[PDBj]
J-GLOBAL: J426.673K
